# MEGA
KEGG compound C11483

[Properties]
- Formula: C19H23N3O2
- Exact mass: 325.179
- Mol weight: 325.4048

[Cross-references]
- PubChem: 13653
- ChEBI: 6617
- NIKKAJI: J227.676C
